Pathway: (R)-mevalonate biosynthesis
Organism: Methanosarcina mazei (strain ATCC BAA-159 / DSM 3647 / Goe1 / Go1 / JCM 11833 / OCM 88) (Methanosarcina frisia)

Class: Metabolic intermediate biosynthesis

Sub-pathway: (R)-mevalonate from acetyl-CoA
Step 2 of 3: Hydroxymethylglutaryl-CoA synthase, gene MM_0871, UniProt Q8PYJ0, EC 2.3.3.10
  acetoacetyl-CoA + acetyl-CoA + H2O => (3S)-3-hydroxy-3-methylglutaryl-CoA + CoA + H(+) [RHEA:10188]
  Evidence for the pathway: by sequence model
